Pentose phosphate pathway in Escherichia coli O17:K52:H18 (strain UMN026 / ExPEC)

Class: Carbohydrate degradation

Sub-pathway: D-ribose 5-phosphate from D-ribulose 5-phosphate (non-oxidative stage)
Step 1 of 1: Ribose-5-phosphate isomerase A, gene rpiA (ECUMN_3255), UniProt B7N7F6, EC 5.3.1.6
  aldehydo-D-ribose 5-phosphate = D-ribulose 5-phosphate [RHEA:14657]
  Function: Catalyzes the reversible conversion of ribose-5-phosphate to ribulose 5-phosphate.
  Evidence for the pathway: by sequence model

Sub-pathway: D-ribulose 5-phosphate from D-glucose 6-phosphate (oxidative stage)
Step 2 of 3: 6-phosphogluconolactonase, gene pgl (ECUMN_0852), UniProt B7NA10, EC 3.1.1.31
  6-phospho-D-glucono-1,5-lactone + H2O = 6-phospho-D-gluconate + H(+) [RHEA:12556]
  Evidence for the pathway: by sequence model
